MetaCyc pathway class: Gibberellin Degradation

ModelSEED biochemistry holds 29 reactions in this class.

Broader classes: Plant Hormone Degradation; Inactivation; Hormone Degradation; Activation/Inactivation/Interconversion; Metabolic Clusters; Degradation/Utilization/Assimilation

Pathways whose reactions all fall in this class (3):
- gibberellin inactivation I (2β-hydroxylation) (10 reactions)
- gibberellin inactivation II (methylation) (4 reactions)
- gibberellin inactivation III (epoxidation) (15 reactions)